Molecular pathogenesis and mechanisms of thyroid cancer
Molecular pathogenesis and mechanisms of thyroid cancer. Mingzhao Xing. Nat Rev Cancer. ;13(3):184-199. PMC3791171, F1

Shown in the middle of the figure is the classical MAPK pathway leading from an extracellular mitogenic stimulus that activates a receptor tyrosine kinase (RTK) in the cell membrane, to RAS, RAF (shown as BRAF-V600E), MEK and ERK. ERK is activated by phosphorylation (P) and enters the nucleus where it upregulates tumour-promoting genes and downregulates tumour suppressor genes and thyroid iodide-handling genes. On the left side of the figure is the nuclear factor-κB (NF-κB) pathway, in which extracellular stimuli activate the pathway by acting on receptors in the cell membrane, leading to activation of the inhibitor of κB (IκB) kinase (IKK), resulting in the phosphorylation of IκB. Phosphorylated IκB becomes dissociated from NF-κB, which is normally bound with IκB in a complex and sequestered in the cytoplasm. Phosphorylated IκB undergoes ubiquitylation and proteasomal degradation. Free NF-κB then enters the nucleus to promote the expression of tumour-promoting genes. Through an undefined mechanism that is independent of MEK signalling, BRAF-V600E promotes the phosphorylation of IκB and the release of NF-κB, thus activating the NF-κB pathway. Shown on the right side of the figure is the RASSF1–mammalian STE20-like protein kinase 1 (MST1)–forkhead box O3 (FOXO3) pathway. Activated by extracellular pro-apoptotic stimuli through membrane receptors, RASSF1A activates MST1. Activated MST1 then phosphorylates FOXO3 on Ser207. The resulting phosphorylated FOXO3 becomes dissociated from 14-3-3 proteins in the cytoplasm. 14-3-3 proteins undergo proteasomal degradation, and phosphorylated FOXO3 enters the nucleus to promote the expression of pro-apoptotic genes in the FOXO pathway. BRAF-V600E directly interacts with and inhibits MST1 and prevents its activation by RASSF1A, thereby suppressing the pro-apoptotic signalling of the FOXO3 pathway. The downward arrow for the FOXO activities shown in the nucleus indicates this negative effect of BRAF-V600E on pro-apoptotic genes, which are normally upregulated by the RASSF1A–MST1–FOXO3 pathway. The triple independent coupling of BRAF-V600E to the pathways shown here represents a unique and powerful mechanism of thyroid tumorigenesis driven by BRAF-V600E. DAPK1, death-associated protein kinase 1; HIF1A, hypoxia-inducible factor 1α; MMP, matrix metalloproteinase; NIS, sodium–iodide symporter; TGFB1, transforming growth factor β1; TIMP3, tissue inhibitor of metalloproteinases 3; TPO, thyroid peroxidase; TSHR, thyroid-stimulating hormone receptor; TSP1, thrombospondin 1; UPA, urokinase plasminogen activator; UPAR, urokinase plasminogen activator receptor; VEGFA, vascular endothelial growth factor A.

Candidate Homo sapiens genes, from OCR of the figure and alias matching: MST1, FOXO3, VEGFA, HIF1A, TGFB1, SLC5A8, TIMP3, DAPK1, TPO, TSHR
